dermatan sulfate biosynthesis (late stages)

Organism: Homo sapiens
Source: HumanCyc (Pathway Commons 12) PWY-6568

General Background Dermatan sulfate is a sulfated glycosaminoglycan composed of alternating units of sulfated cpd-3604 n-acetyl-α-d-galactosamine and cpd-12515 α-l-iduronate (and some cpd-12521 β-d-glucuronate) residues. The cpd-3604 n-acetyl-α-d-galactosamine residues are substituted to varying degrees with sulfate linked to 4- and/or 6-hydroxyl positions, forming cpd-12516 n-acetyl-β-d-galactosamine 4-sulfate, cpd-12565 β-n-acetyl-d-glucosamine 6-sulfate or cpd-12526 n-acetyl-d-galactosamine 4,6-bissulfate, and the uronic acid residues may be substituted with sulfate at the 2-hydroxyl position forming cpd-12527 2-o-sulfo-β-d-glucuronate or cpd-12518 2-o-sulfo-α-l-iduronate. The uronic acid residues may also be substituted with sulfate at the 3-hydroxyl positions, although this substitution is quite rare. The dermatan chains vary in size up to a hundred or more disaccharide repeating units. They are usually found attached to assorted core proteins as part of a proteoglycan complex. Dermatan sulfate is a major component of connective tissue matrix (such as skin and cartilage), but is also found on cell surface and basement membranes and in intracellular granules of certain cells. Functions in matrix locations are mainly structural, while functions in membranes are mainly as receptors. The dermatan chains are synthesized in situ on the protein chain. They are attached to the core protein via a specific tetrasaccharide known as the "glycoaminoglycan-protein linkage region", which is formed by sequential stepwise additions of the sugar residues to specific core proteins. The synthesis of the linkage region is described in pwy-6557 glycoaminoglycan-protein linkage region biosynthesis, and the polymerzation of the chondroitin/dermatan chain is described in pwy-6566 chondroitin and dermatan biosynthesis. About This Pathway This pathway describes the later modifications in the biosynthesis of dermatan sulfate. A key reaction in the conversion of the chondroitin/dermatan precursor chain to a dermatan sulfate chain is the conversion of cpd-12521 β-d-glucuronate residues to cpd-12515 α-l-iduronate residues. This reaction is catalyzed by the enzyme hs03472-monomer dermatan-sulfate epimerase, encoded by the hs03472 dse gene (PMID 16505484). The rest of the modifications consist of sulfation reactions. The enzyme ensg00000169105-monomer dermatan 4-sulfotransferase 1, encoded by the hs09883 chst14 gene, is a sulfotransferase that appears to be specific for sulfating the C4 position of cpd-3604 n-acetyl-α-d-galactosamine linked to cpd-12515 α-l-iduronate residues, and is thus dermatan-specific. Although a similar enzyme specific for 6-sulfation of dermatan has not been found, it has been suggested that such an enzyme exists, as the enzymes that sulfate chondroitin at the 6 position of cpd-3604 n-acetyl-α-d-galactosamine do not have high activity when that residue is linked to cpd-12515 α-l-iduronate (PMID 9883891). On the other hand, the enzyme that catalyzes the 6-sulfation of cpd-3604 n-acetyl-α-d-galactosamine residues that are already sulfated at the C4 position is the same one that catalyzes the reaction with chondroitin-4-sulfate [chondroitin]-4-o-sulfo-n-acetylgalactosamine, encoded by hs11694 chst15 (PMID 11572857). Similarly, the enzyme that catalyzes the sulfation of the C2 position of dermatan-l-iduronate [dermatan]-α-l-iduronate is the same one that catalyzes a similar reaction with chondroitin-d-glucuronates [chondroitin]-β-d-glucuronate residues, ensg00000111962-monomer uronyl 2-sulfotransferase (hs03488 ust) (PMID 10187838).
Evidence (PubMed): 12512856

Steps in order:

1. [chondroitin-sulfate]-beta-D-glucuronate → [dermatan]-alpha-L-iduronate
Inputs: [chondroitin-sulfate]-beta-D-glucuronate
Outputs: [dermatan]-alpha-L-iduronate
Takes place in: cytosol
Catalyst: SART-2 (DSE) (EC 5.1.3.19)
Where:
  [dermatan]-alpha-L-iduronate: any of [dermatan]-N-acetyl-D-galactosamine
Evidence (PubMed): 16505484
Next: step 3, step 2, step 4

2. [dermatan]-N-acetyl-D-galactosamine + phosphoadenosine-5'-phosphosulfate → adenosine 3',5'-bisphosphate + [dermatan]-4-O-sulfo-N-acetyl-D-galactosamine + H+
Inputs: phosphoadenosine-5'-phosphosulfate + [dermatan]-N-acetyl-D-galactosamine
Outputs: adenosine 3',5'-bisphosphate + [dermatan]-4-O-sulfo-N-acetyl-D-galactosamine + H+
Takes place in: cytosol
Catalyst: dermatan 4-sulfotransferase 1 (CHST14) (EC 2.8.2.35)
The sulfation takes place at the 4-position of N-acetylgalactosamine residues of dermatan. D4ST-1 shows a strong preference in vitro for sulfate transfer to IdoUAα(1,3)GalNAcβ(1,4) that is flanked by GlcUAβ(1,3)GalNAcβ(1,4) as compared with IdoUAα(1,3)GalNAcβ(1,4) flanked by IdoUAα(1,3)GalNAcβ(1,4) [ (PMID 11470797).
Evidence (PubMed): 11470797
Next: step 3

3. [dermatan]-4-O-sulfo-N-acetyl-D-galactosamine + phosphoadenosine-5'-phosphosulfate → [dermatan]-4,6-di-O-sulfo-N-acetyl-D-galactosamine + adenosine 3',5'-bisphosphate + H+
Inputs: phosphoadenosine-5'-phosphosulfate + [dermatan]-4-O-sulfo-N-acetyl-D-galactosamine
Outputs: adenosine 3',5'-bisphosphate + H+ + [dermatan]-4,6-di-O-sulfo-N-acetyl-D-galactosamine
Takes place in: cytosol
Catalyst: B CELL RAG ASSOCIATED PROTEIN (CHST15) | N-acetylgalactosamine 4-sulfate 6-O-sulfotransferase (EC 2.8.2.33)
Where:
  N-acetylgalactosamine 4-sulfate 6-O-sulfotransferase = complex of 2 N-acetylgalactosamine 4-sulfate 6-O-sulfotransferase monomer (CHST15)
Evidence (PubMed): 11572857

4. [dermatan]-alpha-L-iduronate + phosphoadenosine-5'-phosphosulfate → [dermatan-sulfate]-2-O-sulfo-alpha-L-iduronate + adenosine 3',5'-bisphosphate
Inputs: phosphoadenosine-5'-phosphosulfate + [dermatan]-alpha-L-iduronate
Outputs: adenosine 3',5'-bisphosphate + [dermatan-sulfate]-2-O-sulfo-alpha-L-iduronate
Takes place in: cytosol
Catalyst: uronyl 2-sulfotransferase (UST) (EC 2.8.2.-)
Evidence (PubMed): 10187838

Participating genes (4): CHST14, CHST15, DSE, UST